MNXR156723: Exchange of AspValAsn

Reaction: Aspartyl-Valyl-Asparagine [side 1] = Aspartyl-Valyl-Asparagine [side 2]
Mass and charge balanced. Transport between compartments.
Compounds:
- Aspartyl-Valyl-Asparagine (MNXM744657; biggM:aspvalasn), C13H21N4O7, charge -1, SMILES CC(C)[C@H](NC(=O)[C@H](N)CC(=O)[O-])C(=O)N[C@H](CC(N)=O)C(=O)O

The same reaction in each source database:
- BiGG EX_aspvalasn_e (Exchange of AspValAsn): Aspartyl-Valyl-Asparagine [model boundary] = Aspartyl-Valyl-Asparagine [extracellular]
